Organism: Saccharomyces cerevisiae S288C
EC: 2.1.1.216
Location: Mitochondrion. Nucleus. Cytoplasm.
General function: Involved in RNA binding
Specific function: Dimethylates a single guanine residue at position 26 of most tRNAs using S-adenosyl-L-methionine as donor of the methyl groups. Required for the modification of both mitochondrial and cytoplasmic tRNAs

Metabolites:
S-Adenosylhomocysteine; S-Adenosylmethionine

Gene Ontology:
Function: nucleic acid binding; RNA binding; N-methyltransferase activity; catalytic activity; tRNA (guanine-N2-)-methyltransferase activity; transferase activity; transferase activity, transferring one-carbon groups; methyltransferase activity; binding
Process: RNA metabolic process; ncRNA metabolic process; tRNA metabolic process; tRNA processing; metabolic process; macromolecule metabolic process; cellular macromolecule metabolic process

References:
PMID 3299379, PMID 9801306, PMID 9169867, PMID 10048958, PMID 14562106

Protein: N(2),N(2)-dimethylguanosine tRNA methyltransferase, mitochondrial (TRM1, YDR120C, UniProt P15565); also called tRNA 2,2-dimethylguanosine-26 methyltransferase, tRNA(guanine-26,N(2)-N(2)) methyltransferase, tRNA(m(2,2)G26)dimethyltransferase